Disease: Congenital supravalvular aortic stenosis
KEGG disease H00553
Category: Congenital malformation

Congenital supravalvular aortic stenosis (SVAS) is a rare stenotic lesion of the left ventricular out flow tract. The malformation consists a supravalvar narrowing at the aortic sinotubular junction. The underlying cause of the disease is a loss-of function mutation of the elastin gene.

## Genes
- ELN (elastin)

## Pathways
- Cytoskeleton in muscle cells (hsa04820)

## Networks
- Cytoskeleton in muscle cells (nt06539)

## Classification
- Human diseases in ICD-11 classification > 20 Developmental anomalies > Structural developmental anomalies primarily affecting one body system > Structural developmental anomalies of the circulatory system > Structural developmental anomaly of heart or great vessels > LA8A  Congenital anomaly of a ventriculo-arterial valve or adjacent regions
- Pathway-based classification of diseases > Cellular processes > nt06539  Cytoskeleton in muscle cells

## Cross-references
- ICD-11: LA8A.3
- MeSH: D021921
- OMIM: 185500

## References
- Hickey EJ et al. Congenital supravalvular aortic stenosis: defining surgical and nonsurgical outcomes. Ann Thorac Surg 86:1919-27; discussion 1927 (2008) doi:10.1016/j.athoracsur.2008.08.031
- Stamm C et al. Congenital supravalvar aortic stenosis: a simple lesion? Eur J Cardiothorac Surg 19:195-202 (2001) doi:10.1016/s1010-7940(00)00647-3
